Ligand: KA1010
Type: synthetic organic

Targets:
1. histone deacetylase 1 [HDAC1] (inhibitor, inhibition; pIC50 6.4; human; PMID 27222932)
2. histone deacetylase 10 [HDAC10] (inhibitor, inhibition; pIC50 6.2; human; PMID 27222932)
3. histone deacetylase 11 [HDAC11] (inhibitor, inhibition; pIC50 6.2; human; PMID 27222932)
4. histone deacetylase 2 [HDAC2] (inhibitor, inhibition; pIC50 5.8; human; PMID 27222932)
5. histone deacetylase 3 [HDAC3] (inhibitor, inhibition; pIC50 6.2; human; PMID 27222932)
6. histone deacetylase 4 [HDAC4] (inhibitor, inhibition; pIC50 5.5; human; PMID 27222932)
7. histone deacetylase 5 [HDAC5] (inhibitor, inhibition; pIC50 6.0; human; PMID 27222932)
8. histone deacetylase 6 [HDAC6] (inhibitor, inhibition, selective; pIC50 8.1; human; PMID 27222932)
9. histone deacetylase 7 [HDAC7] (inhibitor, inhibition; pIC50 6.0; human; PMID 27222932)
10. histone deacetylase 8 [HDAC8] (inhibitor, inhibition; pIC50 6.4; human; PMID 27222932)
11. histone deacetylase 9 [HDAC9] (inhibitor, inhibition; pIC50 6.2; human; PMID 27222932)